Biosynthesis of secondary metabolites in Rothia mucilaginosa ATCC 25296
Subsystem of iRM23NL: Genome-scale metabolic model of Rothia mucilaginosa DSM20746 (BioModels MODEL2310240001), a genome-scale metabolic model of Rothia mucilaginosa ATCC 25296. It holds 132 reactions and 100 genes.

1. Acetylornithine deacetylase (ACODA), EC 3.5.1.14, 3.5.1.16
   N2-Acetyl-L-ornithine + H2O -> Acetate + Ornithine  (cytosol)
   Genes: argE [ROTMU0001_RS02580]

2. Ornithine cyclodeaminase (ORNCD), EC 4.3.1.12
   Ornithine -> Ammonium + L-Proline  (cytosol)
   Genes: ROTMU0001_RS02405

3. Proline dehydrogenase (PROD2), EC 1.5.-.-, 1.5.99.8
   FAD + L-Proline <-> 1-Pyrroline-5-carboxylate + FADH2 + H+  (cytosol)
   Genes: ROTMU0001_RS01385

4. Acyl Carrier Protein Synthase (ACPS), EC 3.6.1.-
   CoA + H2O -> 2 H+ + Pantetheine 4'-phosphate + Adenosine 3',5'-bisphosphate  (cytosol)
   Genes: ROTMU0001_RS03980

5. Adenylate kinase (ADK1), EC 2.7.4.3
   AMP + ATP <-> 2 ADP  (cytosol)
   Genes: ROTMU0001_RS04705

6. Alcohol dehydrogenase (ethanol) (ALCD2x), EC 1.1.1.1, 1.1.1.71
   Ethanol + NAD+ <-> Acetaldehyde + H+ + NADH  (cytosol)
   Genes: adhP [ROTMU0001_RS03295]

7. Alcohol dehydrogenase (ethanol, NADP) (ALCD2y), EC 1.1.1.1, 1.1.1.184, 1.1.1.2, 1.1.1.21, 1.1.1.71
   Ethanol + NADP+ <-> Acetaldehyde + H+ + NADPH  (cytosol)
   Genes: ROTMU0001_RS03010

8. L-asparaginase (ASNNpp), EC 3.5.1.1, 3.5.1.38, 3.5.5.4
   L-Asparagine + H2O -> L-Aspartate + Ammonium  (periplasm)
   Genes: ROTMU0001_RS03840 or WP_044141789.1

9. Cystathionine g lyase (CYSTGL), EC 4.4.1.1
   L-Cystathionine + H2O -> 2-Oxobutanoate + L-Cysteine + Ammonium  (cytosol)
   Genes: ROTMU0001_RS08860

10. 2-aceto-2-hydroxybutanoate synthase (ACHBS), EC 2.2.1.6
   2-Oxobutanoate + H+ + Pyruvate -> (S)-2-Aceto-2-hydroxybutanoate + CO2  (cytosol)
   Genes: ilvN [ROTMU0001_RS05850] and ROTMU0001_RS05845

11. Cystathionine b-lyase (CYSTL), EC 4.4.1.8
   L-Cystathionine + H2O -> L-Homocysteine + Ammonium + Pyruvate  (cytosol)
   Genes: ROTMU0001_RS08860

12. Methionine synthase (METS), EC 2.1.1.13
   5-Methyltetrahydrofolate + L-Homocysteine -> H+ + L-Methionine + 5,6,7,8-Tetrahydrofolate  (cytosol)

13. Methionine adenosyltransferase (METAT), EC 2.5.1.6
   ATP + H2O + L-Methionine -> S-Adenosyl-L-methionine + Phosphate + Diphosphate  (cytosol)
   Genes: metK [ROTMU0001_RS08095]

14. Uroporphyrinogen methyltransferase (UPP3MT), EC 2.1.1.107
   2 S-Adenosyl-L-methionine + Uroporphyrinogen III -> 2 S-Adenosyl-L-homocysteine + Dihydrosirohydrochlorin + H+  (cytosol)
   Genes: cobA [ROTMU0001_RS07790]

15. Sirohydrochlorin dehydrogenase (NAD) (SHCHD2), EC 1.3.1.76
   Dihydrosirohydrochlorin + NAD+ -> H+ + NADH + Sirohydrochlorin  (cytosol)
   Genes: cobA [ROTMU0001_RS07790]

16. Sirohydrochlorin ferrochelatase (SHCHF), EC 4.99.1.4
   Fe2+ + Sirohydrochlorin -> 3 H+ + Siroheme  (cytosol)
   Genes: cobA [ROTMU0001_RS07790]

17. Glycine Cleavage System (GLYCL), EC 1.4.4.2, 1.8.1.4, 2.1.2.10
   Glycine + NAD+ + 5,6,7,8-Tetrahydrofolate -> CO2 + 5,10-Methylenetetrahydrofolate + NADH + Ammonium  (cytosol)
   Genes: (gcvH [ROTMU0001_RS01390] and gcvP [ROTMU0001_RS04535]) or (ROTMU0001_RS03640 and gcvT [ROTMU0001_RS04540])

18. Glycine cleavage system, cytosol (GLYCL_2), EC 1.4.4.2, 1.8.1.4, 2.1.2.10
   CO2 + 5,10-Methylenetetrahydrofolate + NADH + Ammonium -> Glycine + NAD+ + 5,6,7,8-Tetrahydrofolate  (cytosol)
   Genes: gcvT [ROTMU0001_RS04540]

19. Phosphoribosylglycinamide synthase (PRAGSr), EC 6.3.4.13
   ATP + Glycine + 5-Phospho-beta-D-ribosylamine -> ADP + N1-(5-Phospho-D-ribosyl)glycinamide + H+ + Phosphate  (cytosol)
   Genes: purD [ROTMU0001_RS03850]

20. Phosphoribosylglycinamide formyltransferase (GARFT), EC 2.1.2.2
   10-Formyltetrahydrofolate + N1-(5-Phospho-D-ribosyl)glycinamide -> N2-Formyl-N1-(5-phospho-D-ribosyl)glycinamide + H+ + 5,6,7,8-Tetrahydrofolate  (cytosol)
   Genes: WP_005508977.1

21. Glycine hydroxymethyltransferase, reversible (GHMT2r), EC 2.1.2.1
   L-Serine + 5,6,7,8-Tetrahydrofolate <-> Glycine + H2O + 5,10-Methylenetetrahydrofolate  (cytosol)
   Genes: glyA [ROTMU0001_RS07260]

22. 3-methyl-2-oxobutanoate hydroxymethyltransferase (MOHMT), EC 2.1.2.11
   3-Methyl-2-oxobutanoate + H2O + 5,10-Methylenetetrahydrofolate -> 2-Dehydropantoate + 5,6,7,8-Tetrahydrofolate  (cytosol)
   Genes: panB [ROTMU0001_RS01585]

23. 2-dehydropantoate 2-reductase (DPR), EC 1.1.1.169
   2-Dehydropantoate + H+ + NADPH -> NADP+ + (R)-Pantoate  (cytosol)

24. Pantothenate synthase (PANTS), EC 6.3.2.1
   Beta-Alanine + ATP + (R)-Pantoate -> AMP + H+ + (R)-Pantothenate + Diphosphate  (cytosol)
   Genes: panC [ROTMU0001_RS00955]

25. Acetolactate synthase (ACLS), EC 2.2.1.6
   H+ + 2 Pyruvate -> (S)-2-Acetolactate + CO2  (cytosol)
   Genes: ilvN [ROTMU0001_RS05850]

26. Acetolactate decarboxylase (ACLDC), EC 4.1.1.5
   (S)-2-Acetolactate + H+ -> R Acetoin + CO2  (cytosol)
   Genes: budA [ROTMU0001_RS05715]

27. 1-deoxy-D-xylulose 5-phosphate synthase (DXPS), EC 2.2.1.7
   Glyceraldehyde 3-phosphate + H+ + Pyruvate -> CO2 + 1-deoxy-D-xylulose 5-phosphate  (cytosol)

28. 1-deoxy-D-xylulose reductoisomerase (DXPRIi), EC 1.1.1.267
   1-deoxy-D-xylulose 5-phosphate + H+ + NADPH -> 2-C-methyl-D-erythritol 4-phosphate + NADP+  (cytosol)

29. 2-C-methyl-D-erythritol 4-phosphate cytidylyltransferase (MEPCT), EC 2.7.7.60
   2-C-methyl-D-erythritol 4-phosphate + CTP + H+ -> 4-(cytidine 5'-diphospho)-2-C-methyl-D-erythritol + Diphosphate  (cytosol)
   Genes: ispD [ROTMU0001_RS08885]

30. 4-(cytidine 5'-diphospho)-2-C-methyl-D-erythritol kinase (CDPMEK), EC 2.7.1.148
   4-(cytidine 5'-diphospho)-2-C-methyl-D-erythritol + ATP -> 2-phospho-4-(cytidine 5'-diphospho)-2-C-methyl-D-erythritol + ADP + H+  (cytosol)

31. 2-C-methyl-D-erythritol 2,4-cyclodiphosphate synthase (MECDPS), EC 4.6.1.12
   2-phospho-4-(cytidine 5'-diphospho)-2-C-methyl-D-erythritol -> 2-C-methyl-D-erythritol 2,4-cyclodiphosphate + CMP  (cytosol)
   Genes: WP_044143875.1

32. L-lactate dehydrogenase (LDH_L), EC 1.1.1.27
   L-Lactate + NAD+ <-> H+ + NADH + Pyruvate  (cytosol)
   Genes: ROTMU0001_RS07830

33. Pyruvate dehydrogenase (PDH), EC 1.2.1.51, 1.2.4.1, 1.8.1.4, 2.3.1.12, 1.2.1.-
   CoA + NAD+ + Pyruvate -> Acetyl-CoA + CO2 + NADH  (cytosol)
   Genes: ROTMU0001_RS00660

34. Acetyl-CoA carboxylase (ACCOAC), EC 6.4.1.2
   Acetyl-CoA + ATP + Bicarbonate -> ADP + H+ + Malonyl CoA + Phosphate  (cytosol)

35. Serine O-acetyltransferase (SERAT), EC 2.3.1.30
   Acetyl-CoA + L-Serine -> O-Acetyl-L-serine + CoA  (cytosol)
   Genes: epsC [ROTMU0001_RS00180]

36. Cysteine synthase (CYSS), EC 2.5.1.47, 2.5.1.65
   O-Acetyl-L-serine + Hydrogen sulfide -> Acetate + L-Cysteine + H+  (cytosol)
   Genes: cysK [ROTMU0001_RS00185] or ROTMU0001_RS08320 or ROTMU0001_RS06650

37. Tetrahydrodipicolinate acetyltransferase (APATi), EC 2.3.1.-, 2.3.1.89
   Acetyl-CoA + H2O + 2,3,4,5-Tetrahydrodipicolinate <-> N Acetyl L 2 amino 6 oxopimelate + CoA  (cytosol)

38. 2-isopropylmalate synthase (IPPS), EC 2.3.3.13
   3-Methyl-2-oxobutanoate + Acetyl-CoA + H2O -> 3-Carboxy-3-hydroxy-4-methylpentanoate + CoA + H+  (cytosol)
   Genes: leuA [ROTMU0001_RS06005]

39. 2-isopropylmalate hydratase (IPPMIb), EC 4.2.1.33
   2-Isopropylmaleate + H2O <-> 3-Carboxy-3-hydroxy-4-methylpentanoate  (cytosol)
   Genes: leuC [ROTMU0001_RS00230] and leuD [ROTMU0001_RS00235]

40. Dihydroxy-acid dehydratase (2,3-dihydroxy-3-methylbutanoate) (DHAD1), EC 4.2.1.9
   (R)-2,3-Dihydroxy-3-methylbutanoate -> 3-Methyl-2-oxobutanoate + H2O  (cytosol)
   Genes: ilvD [ROTMU0001_RS08520]

41. Valine transaminase (VALTA), EC 2.6.1.42, 2.6.1.6
   2-Oxoglutarate + L-Valine <-> 3-Methyl-2-oxobutanoate + L-Glutamate  (cytosol)
   Genes: ROTMU0001_RS00040

42. Acetylornithine transaminase (ACOTA), EC 2.6.1.11
   N2-Acetyl-L-ornithine + 2-Oxoglutarate <-> N-Acetyl-L-glutamate 5-semialdehyde + L-Glutamate  (cytosol)
   Genes: hemL [ROTMU0001_RS05355]

43. Aspartate transaminase (ASPTA), EC 2.6.1.1
   2-Oxoglutarate + L-Aspartate <-> L-Glutamate + Oxaloacetate  (cytosol)
   Genes: ROTMU0001_RS04385

44. Glutamyl-tRNA synthetase (GLUTRS), EC 6.1.1.17, 6.1.1.24, 6.1.1.-
   ATP + L-Glutamate + TRNA (Glu) -> AMP + L-Glutamyl-tRNA(Glu) + Diphosphate  (cytosol)
   Genes: gluQRS [ROTMU0001_RS04150]

45. Glutamyl-tRNA reductase (GLUTRR), EC 1.2.1.70
   L-Glutamyl-tRNA(Glu) + H+ + NADPH -> L-Glutamate 1-semialdehyde + NADP+ + TRNA (Glu)  (cytosol)

46. Glutamate-1-semialdehyde aminotransferase (G1SAT), EC 5.4.3.8
   L-Glutamate 1-semialdehyde <-> 5-Amino-4-oxopentanoate  (cytosol)

47. Porphobilinogen synthase (PPBNGS), EC 4.2.1.24
   2 5-Amino-4-oxopentanoate -> 2 H2O + H+ + Porphobilinogen  (cytosol)

48. Hydroxymethylbilane synthase (HMBS), EC 2.5.1.61, 4.3.1.8
   H2O + 4 Porphobilinogen -> Hydroxymethylbilane + 4 Ammonium  (cytosol)
   Genes: ROTMU0001_RS05320

49. Uroporphyrinogen-III synthase (UPP3S), EC 4.2.1.75
   Hydroxymethylbilane -> H2O + Uroporphyrinogen III  (cytosol)

50. Phenylalanine transaminase (PHETA1), EC 2.6.1.1, 2.6.1.5, 2.6.1.57, 2.6.1.9
   2-Oxoglutarate + L-Phenylalanine <-> L-Glutamate + Phenylpyruvate  (cytosol)
   Genes: ROTMU0001_RS04385

51. Tyrosine transaminase (TYRTA), EC 2.6.1.1, 2.6.1.5, 2.6.1.57, 2.6.1.9
   2-Oxoglutarate + L-Tyrosine <-> 3-(4-Hydroxyphenyl)pyruvate + L-Glutamate  (cytosol)
   Genes: ROTMU0001_RS04385

52. Histidinol phosphate transaminase (HSTPTr), EC 2.6.1.9
   L-Glutamate + 3-(Imidazol-4-yl)-2-oxopropyl phosphate <-> 2-Oxoglutarate + L-Histidinol phosphate  (cytosol)
   Genes: ROTMU0001_RS00675

53. Leucine transaminase (LEUTA), EC 2.6.1.42, 2.6.1.6, 2.6.1.67
   2-Oxoglutarate + L-Leucine <-> 4-Methyl-2-oxopentanoate + L-Glutamate  (cytosol)
   Genes: ROTMU0001_RS00040

54. L leucine dehydrogenase (LLEUDr), EC 1.4.1.9
   H2O + L-Leucine + NAD+ <-> 4-Methyl-2-oxopentanoate + H+ + NADH + Ammonium  (cytosol)

55. Histidinol-phosphatase (HISTP), EC 3.1.3.15
   H2O + L-Histidinol phosphate -> L-Histidinol + Phosphate  (cytosol)
   Genes: ROTMU0001_RS05635

56. Malate dehydrogenase (MDH), EC 1.1.1.299, 1.1.1.37
   L-Malate + NAD+ <-> H+ + NADH + Oxaloacetate  (cytosol)
   Genes: ROTMU0001_RS07830 or cas3g [ROTMU0001_RS00590]

57. Dihydroxy-acid dehydratase (2,3-dihydroxy-3-methylpentanoate) (DHAD2), EC 4.2.1.9
   (R)-2,3-Dihydroxy-3-methylpentanoate -> (S)-3-Methyl-2-oxopentanoate + H2O  (cytosol)
   Genes: ilvD [ROTMU0001_RS08520]

58. Dimethylallyltranstransferase (DMATT), EC 2.5.1.1
   Dimethylallyl diphosphate + Isopentenyl diphosphate -> Geranyl diphosphate + Diphosphate  (cytosol)
   Genes: ROTMU0001_RS04210

59. Geranyltranstransferase (GRTT), EC 2.5.1.10
   Geranyl diphosphate + Isopentenyl diphosphate -> Farnesyl diphosphate + Diphosphate  (cytosol)
   Genes: ROTMU0001_RS04210

60. Octaprenyl pyrophosphate synthase (OCTDPS), EC 2.5.1.90
   Farnesyl diphosphate + 5 Isopentenyl diphosphate -> All-trans-Octaprenyl diphosphate + 5 Diphosphate  (cytosol)
   Genes: ROTMU0001_RS04210

61. Enolase (ENO), EC 4.2.1.11
   D-Glycerate 2-phosphate <-> H2O + Phosphoenolpyruvate  (cytosol)
   Genes: eno [ROTMU0001_RS07185]

62. 3-deoxy-D-arabino-heptulosonate 7-phosphate synthetase (DDPA), EC 2.5.1.54
   D-Erythrose 4-phosphate + H2O + Phosphoenolpyruvate -> 2-Dehydro-3-deoxy-D-arabino-heptonate 7-phosphate + Phosphate  (cytosol)
   Genes: ROTMU0001_RS01430

63. 3-dehydroquinate synthase (DHQS), EC 4.2.3.4
   2-Dehydro-3-deoxy-D-arabino-heptonate 7-phosphate -> 3-Dehydroquinate + Phosphate  (cytosol)
   Genes: aroB [ROTMU0001_RS06180]

64. 3-dehydroquinate dehydratase, irreversible (DHQTi), EC 4.2.1.10
   3-Dehydroquinate -> 3-Dehydroshikimate + H2O  (cytosol)
   Genes: aroQ [ROTMU0001_RS03970]

65. Shikimate dehydrogenase (SHK3Dr), EC 1.1.1.25, 1.1.1.282
   3-Dehydroshikimate + H+ + NADPH -> NADP+ + Shikimate  (cytosol)
   Genes: ROTMU0001_RS02695 or ROTMU0001_RS02510 or ROTMU0001_RS06195

66. Shikimate kinase (SHKK), EC 2.7.1.71
   ATP + Shikimate -> ADP + H+ + Shikimate 5-phosphate  (cytosol)
   Genes: ROTMU0001_RS06185

67. 3-phosphoshikimate 1-carboxyvinyltransferase (PSCVT), EC 2.5.1.19
   Phosphoenolpyruvate + Shikimate 5-phosphate -> 5-O-(1-Carboxyvinyl)-3-phosphoshikimate + Phosphate  (cytosol)
   Genes: aroA [ROTMU0001_RS05645]

68. Chorismate synthase (CHORS), EC 4.2.3.5
   5-O-(1-Carboxyvinyl)-3-phosphoshikimate -> Chorismate + Phosphate  (cytosol)

69. Isochorismate synthase (ICHORS), EC 5.4.4.2
   Chorismate <-> Isochorismate  (cytosol)
   Genes: ROTMU0001_RS03655

70. Isochorismatase (ICHORT), EC 3.3.2.1
   H2O + Isochorismate -> 2,3-Dihydro-2,3-dihydroxybenzoate + Pyruvate  (cytosol)
   Genes: ROTMU0001_RS03645

71. 2,3-dihydro-2,3-dihydroxybenzoate dehydrogenase (DHBD), EC 1.3.1.28
   2,3-Dihydro-2,3-dihydroxybenzoate + NAD+ -> 2,3-Dihydroxybenzoate + H+ + NADH  (cytosol)
   Genes: ROTMU0001_RS03650

72. Chorismate mutase (CHORM), EC 5.4.99.5
   Chorismate -> Prephenate  (cytosol)
   Genes: ROTMU0001_RS05460

73. Prephenate dehydrogenase  NADP (PPND2), EC 1.3.1.13
   NADP+ + Prephenate -> 3-(4-Hydroxyphenyl)pyruvate + CO2 + NADPH  (cytosol)

74. Prephenate dehydratase (PPNDH), EC 4.2.1.51, 4.2.1.91
   H+ + Prephenate -> CO2 + H2O + Phenylpyruvate  (cytosol)
   Genes: pheA [ROTMU0001_RS01165]

75. Anthranilate synthase 2 (ANS2), EC 4.1.3.27
   Chorismate + Ammonium -> Anthranilate + H+ + H2O + Pyruvate  (cytosol)
   Genes: ROTMU0001_RS00300

76. Anthranilate phosphoribosyltransferase (ANPRT), EC 2.4.2.18
   Anthranilate + 5-Phospho-alpha-D-ribose 1-diphosphate -> Diphosphate + N-(5-Phospho-D-ribosyl)anthranilate  (cytosol)
   Genes: trpD [ROTMU0001_RS05890]

77. Phosphoribosylanthranilate isomerase (irreversible) (PRAIi), EC 5.3.1.24
   N-(5-Phospho-D-ribosyl)anthranilate -> 1-(2-Carboxyphenylamino)-1-deoxy-D-ribulose 5-phosphate  (cytosol)

78. Indole-3-glycerol-phosphate synthase (IGPS), EC 4.1.1.48
   1-(2-Carboxyphenylamino)-1-deoxy-D-ribulose 5-phosphate + H+ -> C'-(3-Indolyl)-glycerol 3-phosphate + CO2 + H2O  (cytosol)

79. Tryptophan synthase (indoleglycerol phosphate) (TRPS1), EC 4.2.1.20
   C'-(3-Indolyl)-glycerol 3-phosphate + L-Serine -> Glyceraldehyde 3-phosphate + H2O + L-Tryptophan  (cytosol)
   Genes: trpB [ROTMU0001_RS03275] and trpA [ROTMU0001_RS03280]

80. Glyceraldehyde-3-phosphate dehydrogenase (GAPD), EC 1.2.1.12, 1.2.1.59
   Glyceraldehyde 3-phosphate + NAD+ + Phosphate <-> 3-Phospho-D-glyceroyl phosphate + H+ + NADH  (cytosol)
   Genes: gap [ROTMU0001_RS08050] or ROTMU0001_RS02480

81. Phosphoglycerate kinase (PGK), EC 2.7.2.3
   3-Phospho-D-glycerate + ATP <-> 3-Phospho-D-glyceroyl phosphate + ADP  (cytosol)
   Genes: ROTMU0001_RS08045

82. Transketolase (TKT2), EC 2.2.1.1
   D-Erythrose 4-phosphate + D-Xylulose 5-phosphate <-> D-Fructose 6-phosphate + Glyceraldehyde 3-phosphate  (cytosol)
   Genes: tkt [ROTMU0001_RS07965]

83. Mannose-6-phosphate isomerase (MAN6PI), EC 5.3.1.8
   D-Mannose 6-phosphate <-> D-Fructose 6-phosphate  (cytosol)
   Genes: ROTMU0001_RS06915

84. Transaldolase (TALA), EC 2.2.1.2
   Sedoheptulose 7-phosphate + Glyceraldehyde 3-phosphate <-> D-Erythrose 4-phosphate + D-Fructose 6-phosphate  (cytosol)
   Genes: tal [ROTMU0001_RS07970]

85. Triose-phosphate isomerase (TPI), EC 5.3.1.1
   Dihydroxyacetone phosphate <-> Glyceraldehyde 3-phosphate  (cytosol)
   Genes: ROTMU0001_RS08045

86. Pyruvate kinase (PYK), EC 2.7.1.40
   ADP + H+ + Phosphoenolpyruvate -> ATP + Pyruvate  (cytosol)
   Genes: fabF [ROTMU0001_RS00330]

87. Glycerol-3-phosphate dehydrogenase (FAD) (G3PD), EC 1.1.5.3, 1.1.99.5
   FAD + Glycerol 3-phosphate <-> Dihydroxyacetone phosphate + FADH2  (cytosol)

88. UTP-glucose-1-phosphate uridylyltransferase (irreversible) (GALUi), EC 2.7.7.64, 2.7.7.9
   D-Glucose 1-phosphate + H+ + UTP -> Diphosphate + UDPglucose  (cytosol)
   Genes: galU [ROTMU0001_RS04950]

89. Glutamine phosphoribosyldiphosphate amidotransferase (GLUPRT), EC 2.4.2.14
   L-Glutamine + H2O + 5-Phospho-alpha-D-ribose 1-diphosphate -> L-Glutamate + Diphosphate + 5-Phospho-beta-D-ribosylamine  (cytosol)
   Genes: purF [ROTMU0001_RS03830]

90. Glycolate oxidase (GLYCTO1), EC 1.1.3.15
   Glycolate + O2 -> Glyoxylate + Hydrogen peroxide  (cytosol)

91. Homoserine dehydrogenase (NADPH) (HSDy), EC 1.1.1.3
   L-Homoserine + NADP+ <-> L-Aspartate 4-semialdehyde + H+ + NADPH  (cytosol)
   Genes: ROTMU0001_RS01665

92. Aspartate-semialdehyde dehydrogenase (ASAD), EC 1.2.1.11
   L-Aspartate 4-semialdehyde + NADP+ + Phosphate <-> 4-Phospho-L-aspartate + H+ + NADPH  (cytosol)
   Genes: asd [ROTMU0001_RS04335]

93. Homoserine kinase (HSK), EC 2.7.1.39
   ATP + L-Homoserine -> ADP + O-Phospho-L-homoserine + H+  (cytosol)
   Genes: thrB [ROTMU0001_RS01675]

94. Threonine synthase (THRS), EC 4.2.3.1
   H2O + O-Phospho-L-homoserine -> Phosphate + L-Threonine  (cytosol)
   Genes: thrC [ROTMU0001_RS01670]

95. L-threonine deaminase (THRD_L), EC 4.3.1.19, 1.1.1.103
   L-Threonine -> 2-Oxobutanoate + Ammonium  (cytosol)
   Genes: ilvA [ROTMU0001_RS07135]

96. IMP cyclohydrolase (IMPC), EC 2.1.2.3, 3.5.4.10
   H2O + IMP <-> 5-Formamido-1-(5-phospho-D-ribosyl)imidazole-4-carboxamide  (cytosol)

97. Phosphoglycerate mutase (PGM), EC 5.4.2.1, 5.4.2.11, 5.4.2.12
   D-Glycerate 2-phosphate <-> 3-Phospho-D-glycerate  (cytosol)
   Genes: ROTMU0001_RS08870

98. Phosphoglucomutase (PGMT), EC 5.4.2.2, 5.4.2.5, 5.4.2.8
   D-Glucose 1-phosphate <-> D-Glucose 6-phosphate  (cytosol)
   Genes: glmM [ROTMU0001_RS04770]

99. Glucose-6-phosphate phosphatase (G6PP), EC 3.1.3.58, 3.1.3.9
   D-Glucose 6-phosphate + H2O -> D-Glucose + Phosphate  (cytosol)
   Genes: ROTMU0001_RS07150

100. Riboflavin kinase (RBFK), EC 2.7.1.26
   ATP + Riboflavin C17H20N4O6 -> ADP + FMN C17H19N4O9P + H+  (cytosol)

101. FMN reductase (FMNRx), EC 1.5.1.-, 1.5.1.36, 1.5.1.39, 1.5.1.41, 1.5.1.42
   FMN C17H19N4O9P + H+ + NADH -> Reduced FMN + NAD+  (cytosol)

102. L-serine deaminase (SERD_L), EC 4.3.1.15, 4.3.1.17, 4.3.1.19
   L-Serine -> Ammonium + Pyruvate  (cytosol)
   Genes: ilvA [ROTMU0001_RS07135]

103. Succinyl-CoA synthetase (ADP-forming) (SUCOAS), EC 6.2.1.5
   ATP + CoA + Succinate <-> ADP + Phosphate + Succinyl-CoA  (cytosol)
   Genes: sucC [ROTMU0001_RS03725] and sucD [ROTMU0001_RS03730]

104. Sucrose hydrolyzing enzyme (SUCR), EC 2.4.1.10, 2.4.1.4, 2.4.1.9, 3.2.1.10, 3.2.1.20, 3.2.1.26, 3.2.1.48
   H2O + Sucrose -> D-Fructose + D-Glucose  (cytosol)
   Genes: ROTMU0001_RS04905

105. Alpha,alpha-trehalase (periplasm) (TREHpp), EC 3.2.1.28
   H2O + Trehalose -> 2 D-Glucose  (periplasm)

106. ATP maintenance requirement (ATPM), EC 3.6.1.15, 3.6.1.3, 3.6.1.5, 3.6.1.8, 3.6.3.1, 3.6.3.10, 3.6.3.11, 3.6.3.12, 3.6.3.14, 3.6.3.15, 3.6.3.16, 3.6.3.17, 3.6.3.18, 3.6.3.19, 3.6.3.2, 3.6.3.20, 3.6.3.21, 3.6.3.22, 3.6.3.23, 3.6.3.24, 3.6.3.25, 3.6.3.26, 3.6.3.27, 3.6.3.28, 3.6.3.29, 3.6.3.3, 3.6.3.30, 3.6.3.31, 3.6.3.32, 3.6.3.33, 3.6.3.34, 3.6.3.35, 3.6.3.36, 3.6.3.37, 3.6.3.38, 3.6.3.39, 3.6.3.4, 3.6.3.40, 3.6.3.41, 3.6.3.42, 3.6.3.43, 3.6.3.44, 3.6.3.46, 3.6.3.47, 3.6.3.48, 3.6.3.49, 3.6.3.5, 3.6.3.50, 3.6.3.51, 3.6.3.52, 3.6.3.53, 3.6.3.54, 3.6.3.6, 3.6.3.7, 3.6.3.8, 3.6.3.9, 3.6.4.1, 3.6.4.10, 3.6.4.11, 3.6.4.12, 3.6.4.13, 3.6.4.2, 3.6.4.3, 3.6.4.4, 3.6.4.5, 3.6.4.6, 3.6.4.7, 3.6.4.8, 3.6.4.9
   ATP + H2O -> ADP + H+ + Phosphate  (cytosol)
   Genes: rsgA [ROTMU0001_RS05640] or rsgA [ROTMU0001_RS06670] or dnaK [ROTMU0001_RS07365]

107. Diaminopimelate epimerase (DAPE), EC 5.1.1.7
   LL-2,6-Diaminoheptanedioate -> Meso-2,6-Diaminoheptanedioate  (cytosol)
   Genes: dapF [ROTMU0001_RS02145]

108. Diaminopimelate decarboxylase (DAPDC), EC 4.1.1.20
   Meso-2,6-Diaminoheptanedioate + H+ -> CO2 + L-Lysine  (cytosol)
   Genes: ROTMU0001_RS01660

109. IMP dehydrogenase (IMPD), EC 1.1.1.205
   H2O + IMP + NAD+ <-> H+ + NADH + Xanthosine 5'-phosphate  (cytosol)
   Genes: guaB [ROTMU0001_RS04870]

110. O-succinylbenzoate-CoA synthase (SUCBZS), EC 4.2.1.113
   2-Succinyl-6-hydroxy-2,4-cyclohexadiene-1-carboxylate -> H2O + O-Succinylbenzoate  (cytosol)
   Genes: ROTMU0001_RS04170

111. O-succinylbenzoate-CoA ligase (SUCBZL), EC 6.2.1.26
   ATP + CoA + O-Succinylbenzoate -> AMP + Diphosphate + O-Succinylbenzoyl-CoA  (cytosol)

112. N-acetyl-g-glutamyl-phosphate reductase (AGPR), EC 1.2.1.38
   N-Acetyl-L-glutamyl 5-phosphate + H+ + NADPH -> N-Acetyl-L-glutamate 5-semialdehyde + NADP+ + Phosphate  (cytosol)

113. Argininosuccinate lyase (ARGSL), EC 4.3.2.1
   N(omega)-(L-Arginino)succinate <-> L-Arginine + Fumarate  (cytosol)

114. ATP phosphoribosyltransferase (ATPPRT), EC 2.4.2.17
   ATP + 5-Phospho-alpha-D-ribose 1-diphosphate <-> Diphosphate + 1-(5-Phosphoribosyl)-ATP  (cytosol)

115. Phosphoribosyl-ATP pyrophosphatase (PRATPP), EC 3.6.1.31
   H2O + 1-(5-Phosphoribosyl)-ATP -> H+ + Diphosphate + 1-(5-Phosphoribosyl)-AMP  (cytosol)

116. Phosphoribosyl AMP cyclohydrolase (PRAMPC_1), EC 3.5.4.19
   H2O + 1-(5-Phosphoribosyl)-AMP -> 1-(5-Phosphoribosyl)-5-[(5-phosphoribosylamino)methylideneamino]imidazole-4-carboxamide  (cytosol)

117. 1-(5-phosphoribosyl)-5-[(5-phosphoribosylamino)methylideneamino)imidazole-4-carboxamide isomerase (PRMICI), EC 5.3.1.16
   1-(5-Phosphoribosyl)-5-[(5-phosphoribosylamino)methylideneamino]imidazole-4-carboxamide -> 5-[(5-phospho-1-deoxyribulos-1-ylamino)methylideneamino]-1-(5-phosphoribosyl)imidazole-4-carboxamide  (cytosol)
   Genes: ROTMU0001_RS02110

118. Imidazole-glycerol-3-phosphate synthase (IG3PS), EC 2.4.2.-, 4.1.3.-
   L-Glutamine + 5-[(5-phospho-1-deoxyribulos-1-ylamino)methylideneamino]-1-(5-phosphoribosyl)imidazole-4-carboxamide -> 5-Amino-1-(5-Phospho-D-ribosyl)imidazole-4-carboxamide + D-erythro-1-(Imidazol-4-yl)glycerol 3-phosphate + L-Glutamate + H+  (cytosol)
   Genes: WP_044142247.1

119. Phosphoribosylaminoimidazolecarboxamide formyltransferase (AICART), EC 2.1.2.3
   10-Formyltetrahydrofolate + 5-Amino-1-(5-Phospho-D-ribosyl)imidazole-4-carboxamide -> 5-Formamido-1-(5-phospho-D-ribosyl)imidazole-4-carboxamide + 5,6,7,8-Tetrahydrofolate  (cytosol)
   Genes: purH [ROTMU0001_RS07270]

120. Imidazoleglycerol phosphate dehydratase (IGPDH_1), EC 4.2.1.19
   D-erythro-1-(Imidazol-4-yl)glycerol 3-phosphate -> H2O + 3-(Imidazol-4-yl)-2-oxopropyl phosphate  (cytosol)

121. 3-isopropylmalate dehydrogenase (IPMD), EC 1.1.1.85
   3-Carboxy-2-hydroxy-4-methylpentanoate + NAD+ -> (2S)-2-isopropyl-3-oxosuccinate + H+ + NADH  (cytosol)
   Genes: ROTMU0001_RS00035

122. 3-isopropylmalate dehydratase (IPPMIa), EC 4.2.1.33
   3-Carboxy-2-hydroxy-4-methylpentanoate <-> 2-Isopropylmaleate + H2O  (cytosol)
   Genes: leuC [ROTMU0001_RS00230] and leuD [ROTMU0001_RS00235]

123. Catalase (CAT), EC 1.11.1.21, 1.11.1.6
   2 Hydrogen peroxide -> 2 H2O + O2  (cytosol)

124. 6-phosphogluconolactonase (PGL), EC 3.1.1.31
   6-phospho-D-glucono-1,5-lactone + H2O -> H+ + 6-Phospho-D-gluconate  (cytosol)
   Genes: ROTMU0001_RS07985

125. Phosphogluconate dehydrogenase (GND), EC 1.1.1.351, 1.1.1.44
   6-Phospho-D-gluconate + NADP+ -> CO2 + NADPH + D-Ribulose 5-phosphate  (cytosol)
   Genes: gndA [ROTMU0001_RS00175]

126. Ribulose 5-phosphate 3-epimerase (RPE), EC 5.1.3.1
   D-Ribulose 5-phosphate <-> D-Xylulose 5-phosphate  (cytosol)
   Genes: rpe [ROTMU0001_RS00100]

127. Adenylosuccinate lyase (ADSL2r), EC 4.3.2.2
   (S)-2-[5-Amino-1-(5-phospho-D-ribosyl)imidazole-4-carboxamido]succinate -> 5-Amino-1-(5-Phospho-D-ribosyl)imidazole-4-carboxamide + Fumarate  (cytosol)
   Genes: purB [ROTMU0001_RS00690]

128. L-asparaginase (ASNN), EC 3.5.1.1, 3.5.1.38, 3.5.5.4
   L-Asparagine + H2O -> L-Aspartate + Ammonium  (cytosol)
   Genes: ROTMU0001_RS03840 or WP_044141789.1

129. Asparagine synthetase (ASNS2), EC 6.3.1.1, 6.3.5.4
   L-Aspartate + ATP + Ammonium -> AMP + L-Asparagine + H+ + Diphosphate  (cytosol)
   Genes: ROTMU0001_RS00875

130. Aspartate kinase (ASPK), EC 2.7.2.4
   L-Aspartate + ATP -> 4-Phospho-L-aspartate + ADP  (cytosol)
   Genes: ROTMU0001_RS08675

131. Phosphoribosylaminoimidazolesuccinocarboxamide synthase (PRASCSi), EC 6.3.2.6
   5-amino-1-(5-phospho-D-ribosyl)imidazole-4-carboxylate + L-Aspartate + ATP -> (S)-2-[5-Amino-1-(5-phospho-D-ribosyl)imidazole-4-carboxamido]succinate + ADP + H+ + Phosphate  (cytosol)
   Genes: ROTMU0001_RS03855

132. Aspartate 1-decarboxylase (ASP1DC), EC 4.1.1.11, 4.1.1.15
   L-Aspartate + H+ -> Beta-Alanine + CO2  (cytosol)

Genes: ilvN, ROTMU0001_RS05845, budA, argE, hemL, ROTMU0001_RS03980, ROTMU0001_RS04705, purB, purH, adhP, ROTMU0001_RS03010, asd, ROTMU0001_RS03840, WP_044141789.1, ROTMU0001_RS00875, ROTMU0001_RS08675, ROTMU0001_RS04385, cysK, ROTMU0001_RS08320, ROTMU0001_RS06650, ROTMU0001_RS08860, ROTMU0001_RS01430, ilvD, ROTMU0001_RS03650, aroB, aroQ, ROTMU0001_RS04210, eno, ROTMU0001_RS07150, galU, gap, ROTMU0001_RS02480, WP_005508977.1, purF, gluQRS, gcvH, gcvP, ROTMU0001_RS03640, gcvT, gndA, ROTMU0001_RS05320, ROTMU0001_RS01665, thrB, ROTMU0001_RS03655, ROTMU0001_RS03645, ROTMU0001_RS07830, ROTMU0001_RS06915, cas3g, WP_044143875.1, ispD, metK, panB, panC, ROTMU0001_RS00660, ROTMU0001_RS08045, ROTMU0001_RS08870, glmM, purD, ROTMU0001_RS03855, ROTMU0001_RS01385, aroA, fabF, rpe, epsC, ilvA, cobA, ROTMU0001_RS02695, ROTMU0001_RS02510, ROTMU0001_RS06195, ROTMU0001_RS06185, sucC, sucD, ROTMU0001_RS04905, thrC, tkt, rsgA, dnaK, dapF, guaB, ROTMU0001_RS04170, trpD, ROTMU0001_RS05460, ROTMU0001_RS01660, glyA, ROTMU0001_RS05635, ROTMU0001_RS00675, WP_044142247.1, ROTMU0001_RS00035, leuC, leuD, leuA, pheA, ROTMU0001_RS02110, trpB, trpA, ROTMU0001_RS00040, tal, ROTMU0001_RS00300, ROTMU0001_RS02405, ROTMU0001_RS07985